# Krabbe Disease (SMP0000526, PW000502)

Organism: Homo sapiens
Category: Metabolite Pathway / Disease

## Summary
Krabbe disease, also called globoid cell leukodystrophy, is an extremely rare inherited inborn error of metabolism (IEM). It is a degenerative disorder that affects the nervous system. It has an estimated prevalence of 1/100,000 in the Northern European population and a worldwide incidence of 1/100,000-1/250,000 live births. Krabbe disease is an autosomal recessive disorder that is caused by a deficiency of an enzyme called galactosylceramidase. Galactosylceramidase is a lysosomal protein that hydrolyzes the galactose ester bonds of ceramides and ceramide derivatives including galactocerebroside, galactosylsphingosine (psychosine), lactosylceramide, and monogalactosyldiglyceride. More specifically, galactosylceramidase is an enzyme that is involved in the catabolism (via the removal of galactose) of galactosylceramide, a major lipid in myelin, kidney, and epithelial cells of the small intestine and colon. Defects in galactosylceramidase lead to the accumulation of cytotoxic psychosine, which ultimately leads to apoptosis of oligodendrocytes and demyelination. As a result, this enzyme deficiency impairs the growth and maintenance of myelin, the protective sheath around nerve cell axons that ensures that electrical impulses are rapidly transmitted. Krabbe disease is part of a group of disorders known as leukodystrophies, which result from the loss of myelin (demyelination). Krabbe disease is also characterized by the abnormal presence of globoid cells, which are globe-shaped cells that often have multiple nuclei. There are three different phenotypes for Krabbe disease: infantile, juvenile, and late-onset. Neurodegeneration and early death (at age 2-3) occur in most infantile cases. In juvenile patients, the disease is often fatal 2-7 years after the symptoms begin. Adult-onset patients can survive many years after symptoms first manifest. The symptoms of infantile Krabbe disease usually begin during the first year of life. Typically, the initial signs and symptoms include feeding difficulties, episodes of fever without any sign of infection, irritability, stiff posture, muscle weakness, and slowed mental and physical development. Muscles continue to weaken as the disease progresses which decreases the infant's ability to move, chew, swallow, and breathe. It is also common for affected infants to experience vision loss and seizures. Treatment is limited to hematopoietic stem cell transplantation in pre-symptomatic infantile patients and mildly affected late-onset patients. Stem cell transplants have been shown to slow the progression of the disease.

## Proteins
Lipid phosphate phosphohydrolase 1 (PLPP1, O14494); Galactocerebrosidase (GALC, P54803); Arylsulfatase A (ARSA, P15289); Sialidase-3 (NEU3, Q9UQ49); Galactosylceramide sulfotransferase (GAL3ST1, Q99999); Ceramide glucosyltransferase (UGCG, Q16739); Glucosylceramidase (GBA1, P04062); Alpha-galactosidase A (GLA, P06280); Sphingosine-1-phosphate lyase 1 (SGPL1, O95470); Beta-1,4-galactosyltransferase 6 (B4GALT6, Q9UBX8); Alkaline ceramidase 3 (ACER3, Q9NUN7); Sphingolipid delta(4)-desaturase/C4-hydroxylase DES2 (DEGS2, Q6QHC5); Ceramide kinase (CERK, Q8TCT0); Serine palmitoyltransferase 1 (SPTLC1, O15269); Serine palmitoyltransferase 2 (SPTLC2, O15270); Alkaline ceramidase 1 (ACER1, Q8TDN7); Phosphatidylcholine:ceramide cholinephosphotransferase 1 (SGMS1, Q86VZ5); 3-ketodihydrosphingosine reductase (KDSR, Q06136); Sphingosine kinase 2 (SPHK2, Q9NRA0); Ectonucleotide pyrophosphatase/phosphodiesterase family member 7 (ENPP7, Q6UWV6); Beta-galactosidase (GLB1, P16278); 2-hydroxyacylsphingosine 1-beta-galactosyltransferase (UGT8, Q16880); Sphingosine-1-phosphate phosphatase 2 (SGPP2, Q8IWX5)

## Metabolites
3-Dehydrosphinganine; 3-O-Sulfogalactosylceramide (d18:1/18:0); Adenosine 3',5'-diphosphate; Adenosine diphosphate; Adenosine triphosphate; Carbon dioxide; CerP(d18:1/18:0); Ceramide (d18:1/18:0); D-Galactose; D-Glucose; Dihydroceramide; Galabiosylceramide (d18:1/18:0); Galabiosylceramide sulfate (d18:1/18:0); Galactosylceramide (d18:1/18:0); Galactosylglycerol; Glucosylceramide (d18:1/18:0); L-Serine; Lactosylceramide (d18:1/18:0); N-Acetylneuraminyl-galactosylceramide (d18:1/18:0); NADP; NADPH; O-Phosphoethanolamine; PC(15:0/18:2(9Z,12Z)); Palmitaldehyde; Palmityl-CoA; Phosphate; Phosphoadenosine phosphosulfate; Phosphorylcholine; SM(d18:1/18:0); Sphinganine; Sphinganine 1-phosphate; Sphingosine; Sphingosine 1-phosphate; Sulfate; Uridine 5'-diphosphate; Uridine diphosphate glucose; Water

## Steps
1. Palmityl-CoA + L-Serine => 3-Dehydrosphinganine + Carbon dioxide; catalyst: Serine palmitoyltransferase 1 (SPTLC2, SPTLC1); EC 2.3.1.50; in Cytosol
2. Dihydroceramide => Sphinganine; catalyst: Alkaline ceramidase 3 (ACER3); EC 3.5.1.-; in Cytosol
3. Sphinganine + NADPH => 3-Dehydrosphinganine + NADP; catalyst: 3-ketodihydrosphingosine reductase (KDSR); EC 1.1.1.102; in Cytosol
4. Sphinganine + Adenosine triphosphate => Adenosine diphosphate + Sphinganine 1-phosphate; catalyst: Sphingosine kinase 2 (SPHK2); EC 2.7.1.91; in Cytosol
5. Sphinganine 1-phosphate + Adenosine diphosphate => Adenosine triphosphate + Sphinganine; catalyst: Sphingosine-1-phosphate phosphatase 2 (SGPP2); EC 3.1.3.-; in Endoplasmic Reticulum
6. Sphinganine 1-phosphate + Water => Phosphate + Sphinganine; catalyst: Lipid phosphate phosphohydrolase 1 (PLPP1); EC 3.1.3.4; in Cell Membrane
7. Sphinganine 1-phosphate => Palmitaldehyde + O-Phosphoethanolamine; catalyst: Sphingosine-1-phosphate lyase 1 (SGPL1); EC 4.1.2.27; in Endoplasmic Reticulum Membrane
8. Dihydroceramide => Ceramide (d18:1/18:0); catalyst: Sphingolipid delta(4)-desaturase/C4-hydroxylase DES2 (DEGS2); in Endoplasmic Reticulum Membrane
9. Adenosine triphosphate + Ceramide (d18:1/18:0) => Adenosine diphosphate + CerP(d18:1/18:0); catalyst: Ceramide kinase (CERK); EC 2.7.1.138; in Cell Membrane
10. CerP(d18:1/18:0) + Water => Phosphate + Ceramide (d18:1/18:0); catalyst: Lipid phosphate phosphohydrolase 1 (PLPP1); EC 3.1.3.4; in Cell Membrane
11. Water + Ceramide (d18:1/18:0) => Sphingosine; catalyst: Alkaline ceramidase 1 (ACER1); EC 3.5.1.23; in Endoplasmic Reticulum Membrane
12. Phosphate + Sphingosine => Sphingosine 1-phosphate + Water; catalyst: Lipid phosphate phosphohydrolase 1 (PLPP1); EC 3.1.3.4; in Cell Membrane
13. Sphingosine 1-phosphate + Adenosine diphosphate => Sphingosine + Adenosine triphosphate; catalyst: Sphingosine-1-phosphate phosphatase 2 (SGPP2); EC 3.1.3.-; in Endoplasmic Reticulum Membrane
14. Sphingosine + Adenosine triphosphate => Sphingosine 1-phosphate + Adenosine diphosphate; catalyst: Sphingosine kinase 2 (SPHK2); EC 2.7.1.91; in Endoplasmic Reticulum Membrane
15. Sphingosine 1-phosphate => Palmitaldehyde + O-Phosphoethanolamine; catalyst: Sphingosine-1-phosphate lyase 1 (SGPL1); EC 4.1.2.27; in Endoplasmic Reticulum Membrane
16. Ceramide (d18:1/18:0) + Uridine diphosphate glucose => Glucosylceramide (d18:1/18:0) + Uridine 5'-diphosphate; catalyst: Ceramide glucosyltransferase (UGCG); EC 2.4.1.80; in Endoplasmic Reticulum Membrane
17. Water + Glucosylceramide (d18:1/18:0) => D-Glucose + Ceramide (d18:1/18:0); catalyst: Glucosylceramidase (GBA1); EC 3.2.1.45; in Lysosome
18. Ceramide (d18:1/18:0) => Galactosylceramide (d18:1/18:0); catalyst: 2-hydroxyacylsphingosine 1-beta-galactosyltransferase (UGT8); EC 2.4.1.45; in Endoplasmic Reticulum Membrane
19. Galactosylceramide (d18:1/18:0) => Ceramide (d18:1/18:0); catalyst: Galactocerebrosidase (GALC); EC 3.2.1.46; in Lysosome
20. Ceramide (d18:1/18:0) + PC(15:0/18:2(9Z,12Z)) => SM(d18:1/18:0) + Galactosylglycerol; catalyst: Phosphatidylcholine:ceramide cholinephosphotransferase 1 (SGMS1); EC 2.7.8.27; in Golgi apparatus
21. Water + SM(d18:1/18:0) => Ceramide (d18:1/18:0) + Phosphorylcholine; catalyst: Ectonucleotide pyrophosphatase/phosphodiesterase family member 7 (ENPP7); EC 3.1.4.12; in Golgi apparatus
22. Ceramide (d18:1/18:0) => CerP(d18:1/18:0); catalyst: Sphingosine-1-phosphate phosphatase 2 (SGPP2); EC 3.1.3.-; in Endoplasmic Reticulum Membrane
23. Galactosylceramide (d18:1/18:0) => N-Acetylneuraminyl-galactosylceramide (d18:1/18:0); catalyst: Sialidase-3 (NEU3); EC 3.2.1.18; in Endoplasmic Reticulum
24. Phosphoadenosine phosphosulfate + Galactosylceramide (d18:1/18:0) => 3-O-Sulfogalactosylceramide (d18:1/18:0) + Adenosine 3',5'-diphosphate; catalyst: Galactosylceramide sulfotransferase (GAL3ST1); EC 2.8.2.11; in Golgi apparatus
25. Water + 3-O-Sulfogalactosylceramide (d18:1/18:0) => Galactosylceramide (d18:1/18:0) + Sulfate; catalyst: Arylsulfatase A (ARSA); EC 3.1.6.8; in Lysosome
26. Glucosylceramide (d18:1/18:0) + Uridine diphosphate glucose => Uridine 5'-diphosphate + Lactosylceramide (d18:1/18:0); catalyst: Beta-1,4-galactosyltransferase 6 (B4GALT6); in Golgi apparatus
27. Lactosylceramide (d18:1/18:0) => Glucosylceramide (d18:1/18:0); catalyst: Beta-galactosidase (GLB1); EC 3.2.1.23; in Cytosol
28. Galabiosylceramide (d18:1/18:0) + Phosphoadenosine phosphosulfate => Galabiosylceramide sulfate (d18:1/18:0) + Adenosine 3',5'-diphosphate; catalyst: Galactosylceramide sulfotransferase (GAL3ST1); EC 2.8.2.11; in Golgi apparatus
29. Galabiosylceramide (d18:1/18:0) => Galactosylceramide (d18:1/18:0) + D-Galactose; catalyst: Alpha-galactosidase A (GLA); EC 3.2.1.22; in Lysosome

## Linked pathways
Glycine and Serine Metabolism (SMP0000004) via L-Serine

## References
PMID 20040316, PMID 20920666, PMID 9363775, PMID 9628581, PMID 11242114, PMID 23629659, PMID 15037712, PMID 8417785